Activation, AKT2
Key event 484, AOP-Wiki

Level of organisation: Molecular
Cell type: hepatocyte
Component: process signaling (GO:0023052), object RAC-beta serine/threonine-protein kinase (PR:000003912), action increased
Upstream events: systemic inflammation leading to hepatic steatosis
Downstream events: Activation, SREBF1

Part of:
- AKT2 activation leading to hepatic steatosis (AOP 62, as key event)